luteolin 5-O-glucopyranoside
Rattus norvegicus, Comparative Toxicogenomics Database, MeSH C546987

Interactions in context:
- [luteolin 5-O-glucopyranoside co-treated with Hydrogen Peroxide] affects the localization of NFE2L2 protein (PMID 31412289)

Effects on cell and tissue processes:
- luteolin 5-O-glucopyranoside results in decreased cellular metabolic process, in PC12 Cells (PMID 31412289)
